# feruloyl-CoA hydro-lyase/vanillin-lyase (acetyl-CoA-forming)
KEGG reaction R05772

[Equation]
Feruloyl-CoA + H2O <=> 4-Hydroxy-3-methoxyphenyl-beta-hydroxypropanoyl-CoA

[Compounds]
* H2O (C00001, H2O)
* Feruloyl-CoA (C00406, C31H44N7O19P3S)
* 4-Hydroxy-3-methoxyphenyl-beta-hydroxypropanoyl-CoA (C07303, C31H46N7O20P3S)

[Substrate-product pairs]
* Feruloyl-CoA / 4-Hydroxy-3-methoxyphenyl-beta-hydroxypropanoyl-CoA (RC01828)

[Pathways]
* Biosynthesis of various alkaloids (map00996)
* Metabolic pathways (map01100)
* Biosynthesis of secondary metabolites (map01110)

[Enzymes]
* 4.2.1.102 Transferred to (EC 4.1.2.61)

[Orthologs]
* feruloyl-CoA hydratase/lyase (ferB, K18383)

[Comment]
* the first step of two-step reaction (see R12566, R05772+R05773)

[Cross-references]
* RHEA: 14520
